EC 1.4.3.13: protein-lysine 6-oxidase (BRENDA) (part 3 of 5)
Reaction: [protein]-L-lysine + O2 + H2O = [protein]-(S)-2-amino-6-oxohexanoate + NH3 + H2O2
IC50 (mM) in Homo sapiens: 0.000066 LOXL2 protein, at pH 8.0 and 37°C Homo sapiens beta-aminopropionitrile 0.000066 LOXL2 protein, at pH 8.0 and 37°C Homo sapiens 3-aminopropanenitrile 0.000126 LOXL2 protein, at pH 8.0 and 37°C Homo sapiens (2-chloropyridin-4-yl)methanamine 0.000126 LOXL2 protein, at pH 8.0 and 37°C Homo sapiens 1-(2-chloropyridin-4-yl)methanamine 0.000203 LOXL2 protein, at pH 8.0 and 37°C Homo sapiens 1-[2-(1H-imidazol-1-yl)pyridin-4-yl]methanamine 0.000309 LOXL2 protein, at pH 8.0 and 37°C Homo sapiens 1-(2-phenoxypyridin-4-yl)methanamine 0.000321 LOXL2 protein, at pH 8.0 and 37°C Homo sapiens 1-([2,3'-bipyridin]-4-yl)methanamine 0.000385 LOXL2 protein, at pH 8.0 and 37°C Homo sapiens 1-(2-fluoropyridin-4-yl)methanamine 0.000431 LOXL2 protein, at pH 8.0 and 37°C Homo sapiens 1-(3-fluoropyridin-4-yl)methanamine 0.00067 LOXL2 protein, at pH 8.0 and 37°C Homo sapiens 4-(aminomethyl)benzonitrile 0.000719 LOXL2 protein, at pH 8.0 and 37°C Homo sapiens 1-(4-nitrophenyl)methanamine 0.000902 LOXL2 protein, at pH 8.0 and 37°C Homo sapiens 1-[4-(1,3-thiazol-2-yl)phenyl]methanamine 0.000999 LOXL2 protein, at pH 8.0 and 37°C Homo sapiens 1-[2-(trifluoromethyl)pyridin-4-yl]methanamine 0.00111 LOXL2 protein, at pH 8.0 and 37°C Homo sapiens 1-[4-(hydrazinylmethyl)phenyl]methanamine 0.00118 LOXL2 protein, at pH 8.0 and 37°C Homo sapiens 1-(2-methoxypyridin-4-yl)methanamine 0.00122 LOXL2 protein, at pH 8.0 and 37°C Homo sapiens 1-(pyridin-4-yl)methanamine 0.00354 LOXL2 protein, at pH 8.0 and 37°C Homo sapiens methyl 3-(aminomethyl)benzoate 0.00362 LOXL2 protein, at pH 8.0 and 37°C Homo sapiens methyl 4-(aminomethyl)benzoate 0.00497 LOXL2 protein, at pH 8.0 and 37°C Homo sapiens 1-[3-(hydrazinylmethyl)phenyl]methanamine 0.00604 LOXL2 protein, at pH 8.0 and 37°C Homo sapiens 1-(quinolin-4-yl)methanamine 0.00821 LOXL2 protein, at pH 8.0 and 37°C Homo sapiens 2-(pyridin-4-yl)ethan-1-amine 0.026 LOXL2 protein, at pH 8.0 and 37°C Homo sapiens 1-(4-fluorophenyl)methanamine 0.031 LOXL2 protein, at pH 8.0 and 37°C Homo sapiens 1-[5-(trifluoromethyl)[2,3'-bipyridin]-4-yl]methanamine 0.035 LOXL2 protein, at pH 8.0 and 37°C Homo sapiens 1-(4-methoxyphenyl)methanamine 0.047 LOXL2 protein, at pH 8.0 and 37°C Homo sapiens 4-(aminomethyl)aniline 0.0601 LOXL2 protein, at pH 8.0 and 37°C Homo sapiens 2-phenylethan-1-amine 0.0647 LOXL2 protein, at pH 8.0 and 37°C Homo sapiens 1-phenylmethanamine 0.1 LOXL2 protein, at pH 8.0 and 37°C Homo sapiens 2-phenylcyclopropan-1-amine [Hutchinson 2017]

Protein in Mus musculus: studied in [Smith-Mungo 1998, Hornstra 2003, Maeki 2005, Guo 2007, Lee 2008, Liu 2007, Min 2007, Wu 2007b, Rodriguez 2008b, Tzen 2007, Rodriguez 2008c, Lelievre 2008, Alperin 2008, Yu 2008, Lucero 2008, Payne 2007, Mizobe 2008, Atsawasuwan 2008, BRENDA reference 724520, Liu 2016, Ma 2017]; adult B6SJLF1 mice, structurally and functionally diverse enzyme forms: lysyl oxidase and 4 LOX-like proteins LOXL, LOXL2, LOXL3, and LOXL4, probably existing splicing variants of LOXL3 [Molnar 2003]; C57BL/6 mice, enzyme forms: lysyl oxidase LOX and lysyl oxidase-like protein LOXL [Hayashi 2004]; Swiss mice and FVB/N mice [Contente 2009]; genes Lox or LoxL1 [Choudhary 2009]; Lox (P28301) [Li 2017]
Natural substrates and products in Mus musculus: peptidyl-L-lysyl-peptide + O2 + H2O -> peptidyl-allysyl-peptide + NH3 + H2O2 [Molnar 2003, Hornstra 2003, BRENDA reference 724520]; enzyme is responsible for the cross-linking of collagen and elastin, and is required for vascular and diaphragmatic development during embryogenesis [Hornstra 2003]; LOX is essential for collagen and elastin matrix stability and newborn animal survival [Hayashi 2004]; peptidyl-L-lysyl-peptide + O2 + H2O -> peptidyl-allysyl-peptide + NH3 + H2O2 (formation of cross-links in mature fibrillar collagen and elastin fibers in the extracellular space) [Hayashi 2004]; lysyl oxidase is essential for normal development and function of the respiratory system and for the integrity of elastic and collagen fibers in various tissues [Maeki 2005]; the enzyme forms desmosine crosslinking structures in elastic fibers contributing to the elasticity [Mizobe 2008]; lysyl oxidase, an amine oxidase, is critical for the initiation of collagen and elastin cross-linking, binds transforming growth factor-beta, and regulates its signaling via amine oxidase activity, mechanism, overview. LOX suppresses TGF-beta1-induced Smad3 phosphorylation likely through its amine oxidase activity [Atsawasuwan 2008]
Substrates and products in Mus musculus: lysyl oxidase and 4 LOX-like proteins LOXL, LOXL2, LOXL3, and LOXL4 all contain a cytokine receptor-like domain [Molnar 2003]; peptidyl-L-lysyl-peptide + O2 + H2O -> peptidyl-allysyl-peptide + NH3 + H2O2 [Hayashi 2004, Min 2007, Wu 2007b, Rodriguez 2008b, Rodriguez 2008c, Lelievre 2008, Payne 2007]; peptidyl-L-lysyl-peptide + O2 + H2O -> peptidyl-allysyl-peptide + NH3 + H2O2 (lysyl oxidase plays a critical role in the formation of the extracellular matrix, and its activity is required for the normal maturation and cross-linking of collagen and elastin) [Guo 2007]; lysine:tyrosine (4:1) heteropolymer + O2 + H2O -> ? + NH3 + H2O2 [Lucero 2008]; catalyzes the cross-linking of collagens or elastin in the extracellular compartment, thereby regulating the tensile strength of tissues [Payne 2007]; purified LOX readily oxidizes peptidyl lysines in basic globular proteins with isoelectric points greater than pH 8, whereas no oxidation is detected in neutral or acidic proteins with isoelectric points less than pH 8 [Payne 2007]; 6,6-dideutrolysine + O2 + H2O -> ? + NH3 + H2O2 [BRENDA reference 724520]; peptide acK685 + O2 + H2O -> ? + NH3 + H2O2 [Ma 2017]
Cofactors in Mus musculus: quinone (lysyl oxidase and 4 LOX-like proteins LOXL, LOXL2, LOXL3, and LOXL4 all contain conserved lysyl and tyrosyl residues that may contribute to quinone cofactor formation) [Molnar 2003]; lysyl-tyrosyl-quinone [Min 2007, Rodriguez 2008c, Payne 2007]; lysyl-tyrosyl quinone [BRENDA reference 724520]
Metals and ions in Mus musculus: Cu2+ (lysyl oxidase and LOX-like proteins LOXL, LOXL2, LOXL3, and LOXL4) [Molnar 2003]; Cu2+ (copper amine oxidase) [Hayashi 2004]; Cu2+ (dependent) [Rodriguez 2008b, Rodriguez 2008c]; Cu2+ (essential) [Payne 2007]; Cu2+ (dependent on) [Atsawasuwan 2008]; Cu2+ (the enzyme requires the presence of a Cu(II) atom) [BRENDA reference 724520]; Cu2+ (copper-containing enzyme) [Li 2017]
Activators (+) in Mus musculus: transforming growth factor beta (increases LOX expression and activity) [Rodriguez 2008b]; the lysyl oxidase gene is induced by quiescence in general rather than specific to serum deprivation [Tzen 2007]; tumor growth factor-beta1 (stabilizes LOX mRNA leading to an increase in LOX activity) [Rodriguez 2008c]
Inhibitors (-) in Mus musculus: beta-aminopropionitrile (selective inhibition of mammalian LOX) [Molnar 2003]; LOX propeptide expression in Her-2/neu-driven breast cancer cells in culture suppresses Akt, extracellular signal-regulated kinase, and nuclear factor-kappaB activation [Min 2007]; homocysteine [Rodriguez 2008b]; low-density lipoprotein (decreases lysyl oxidase mRNA levels in endothelial cells) [Rodriguez 2008b]; 2-mercaptopyridine-N-oxide [Rodriguez 2008c]; alpha2-Macroglobulin [Rodriguez 2008c]; beta-aminopropionitrile [Rodriguez 2008c, BRENDA reference 724520, Liu 2016]; heparin [Rodriguez 2008c]; homocysteine thiolactone [Rodriguez 2008c]; low-density lipoprotein (down-regulates LOX expression) [Rodriguez 2008c]; taurine [Rodriguez 2008c]; tumor necrosis factor-alpha (down-regulates LOX expression) [Rodriguez 2008c]; vitamin B3 [Rodriguez 2008c]; VE-statin/egfl7 protein (interacts with the catalytic domain of lysyl oxidase thereby preventing the crosslink of tropoelastin molecules into mature elastin polymers and regulating vascular elastogenesis) [Lelievre 2008]; beta-aminopropionitrile (0.1 mM, irreversible inhibition) [Lucero 2008]; beta-aminopropionitrile (irreversible, competitive inhibitor) [Payne 2007]; not inhibited by berenil [BRENDA reference 724520]
Function in Mus musculus: physiological function (lysyl oxidase acts as both a matrix modifying enzyme and an oncogene suppressor) [Contente 2009]; physiological function (lysyl oxidases play a critical role in matrix assembly by crosslinking elastin and collagen monomers into fibers) [Choudhary 2009]; physiological function (the enzyme binds to mature TGF-beta1 and enzymatically regulates its signaling in bone and plays an important role in bone maintenance and remodeling) [Atsawasuwan 2008]; physiological function (enzyme activity contributes to collagen stabilization during liver fibrosis progression and limits spontaneous fibrosis reversal) [Liu 2016]; metabolism (by deacetylating and deacetyliminating Stat3 on multiple acetyl-lysine sites in nuclei, the enzyme regulates Stat3 dimerization and transcriptional activity. Furthermore, CD4+ T cell differentiation in inflammatory responses is regulated by the enzyme-Stat3 signaling pathway) [Ma 2017]; physiological function (the enzyme restricts Stat3-dependent cell proliferation and immune cell differentiation and inflammatory response) [Ma 2017]; metabolism (the enzyme catalyzes cross-linking of collagen and elastin in the extracellular matrix) [Li 2017]; physiological function (crucial role of Lox in endometrial stromal cells) [Li 2017]
Expression in Mus musculus: the enzyme expression is not influenced by diurnal variations, but significantly by the gender, female mice show lower enzyme mRNA expression than male ones [Mizobe 2008]; down-regulated (lineage-specific mutation of the type II TGFbeta receptor gene, Tgfbetar2, in both neural crest- and mesoderm-derived vascular smooth muscle precursors leads to absence of TGFbeta receptor function and reduced lysyl oxidase expression. The result is a poorly organized vascular elastic matrix in late-stage embryos, which is prone to dilation and aneurysm, due to a failure to initiate formation of the elastic matrix, rather than a failure to maintain a preexisting matrix, phenotype of Wnt1Cre/Tgfbr2 mutant embryos, overview) [Choudhary 2009]; up-regulated (enzyme expression is induced by TGFbeta treatment in smooth muscle cells) [Choudhary 2009]; up-regulated (on day 5, the signals for Lox mRNA and protein are detected in the subluminal stroma surrounding the implanting blastocyst at implantation sites while no signal is observed at interimplantation sites. From days 6 to 8 of pregnancy, the signals for Lox mRNA and protein are strongly detected in the decidual cells. The expression of Lox is under the control of estrogen via the GSK-3beta/beta-catenin/c-myc pathway) [Li 2017]
Localisation in Mus musculus: lysyl oxidase and 4 LOX-like proteins LOXL, LOXL2, LOXL3, and LOXL4 show individual, developmentally regulated tissue and cell-specific expression and localization [Molnar 2003]; extracellular (LOX and LOXL) [Hayashi 2004]; nucleus (LOX and LOXL, of epithelial cells) [Hayashi 2004]; cytosol [Guo 2007, Rodriguez 2008c]; endoplasmic reticulum (in proliferating osteoblasts) [Guo 2007]; Golgi apparatus (in proliferating osteoblasts) [Guo 2007]; microtubuli network (in differentiating cells) [Guo 2007]; nucleus (mature enzyme) [Guo 2007]; cytoplasm (proenzyme) [Contente 2009]; extracellular (mature enzyme) [Contente 2009]; the enzyme is secreted as inactive enzyme of about 50 kDa and processed to a mature about 30 kDa enzyme [Contente 2009]; nucleus (proenzyme) [Contente 2009]; extracellular [Choudhary 2009]; extracellular (mature LOX and mature TGF-beta1 are colocalized in the extracellular matrix in an osteoblastic cell culture system) [Atsawasuwan 2008]; nucleus [Ma 2017]
Source tissue in Mus musculus: lysyl oxidase and 4 LOX-like proteins LOXL, LOXL2, LOXL3, and LOXL4 show individual, developmentally regulated tissue and cell-specific expression and localization [Molnar 2003]; alveolus [Hayashi 2004]; aorta (co-localization of LOX and LOXL) [Hayashi 2004]; brain (localization of LOX and LOXL in different tissue areas) [Hayashi 2004]; bronchiole (LOX and LOXL) [Hayashi 2004]; bronchus (LOX and LOXL) [Hayashi 2004]; cartilage (co-localization of LOX and LOXL) [Hayashi 2004]; cell culture [Hayashi 2004]; cerebral cortex (LOX on the surface of pyramidal cells in the grey matter, LOXL in the nuclei of cortex cells and in the cytosol of capillary endothelial cells) [Hayashi 2004]; choroid plexus (localization of LOX and LOXL in different tissue areas) [Hayashi 2004]; colon (localization of LOX and LOXL in different tissue areas, LOXL is found in the apical surface of columnar absorbing cells, LOX is located in the submucosa) [Hayashi 2004]; epidermis (of skin: LOX and LOXL) [Hayashi 2004]; epithelium (of lung: LOX and LOXL, renal tubules: only LOXL, intestinal: only LOXL) [Hayashi 2004]; gastric pit (of the stomach, mainly LOXL, mucous-secreting cells) [Hayashi 2004]; hair follicle (including dermal papillae, follicular sheaths, sebaceous glands) [Hayashi 2004]; heart (co-localization of LOX and LOXL) [Hayashi 2004]; hippocampus (pyramidal cells: LOXL, not LOX) [Hayashi 2004]; intestine (epithelial cells, LOXL) [Hayashi 2004]; keratinocyte (LOX and LOXL, of skin epidermis and hair follicles) [Hayashi 2004]; kidney (localization of LOX and LOXL in different tissue areas) [Hayashi 2004]; liver (co-localization of LOX and LOXL) [Hayashi 2004]; lung (co-localization of LOX and LOXL in alveoli and the epithelia of bronchus and bronchiole) [Hayashi 2004]; nearly no enzyme content in blood vessels, expression level of LOX and LOXL in different tissues during development from embryonic, newborn, and young to adult mice, overview [Hayashi 2004]; ovary (localization of LOX and LOXL in different tissue areas) [Hayashi 2004]; peptic chief cell (pepsin-secreting, in the basal part of the stomach, only LOX, no LOXL) [Hayashi 2004]; renal tubule (LOXL) [Hayashi 2004]; retina (localization of LOX and LOXL in different tissue areas, LOX is located in the inner surface of the pigmented epithelia in the photoreceptor layer, LOXL is located in the inner nuclear layer within the outer plexiform layer and in the ganglion cells) [Hayashi 2004]; skin (co-localization of LOX and LOXL) [Hayashi 2004]
Source tissue in Mus musculus: small intestine [Hayashi 2004]; smooth muscle (LOXL, lamia propria and straited border, not of Goblet cells) [Hayashi 2004]; stomach (localization of LOX and LOXL in different tissue areas) [Hayashi 2004]; testis (localization of LOX and LOXL in different tissue areas) [Hayashi 2004]; tongue [Hayashi 2004]; vegetative cell (proliferating cell, LOXL expression, adult tissues) [Hayashi 2004]; aortic smooth muscle cell [Maeki 2005]; skin fibroblast [Maeki 2005]; MC3T3-E1 cell [Guo 2007]; osteoblast [Guo 2007]; 3T3-ras cell [Min 2007]; lung cancer cell (LOX gene expression is reduced in lung cancer cells) [Wu 2007b]; pancreatic cancer cell (LOX gene expression is reduced in pancreatic cancer cells) [Wu 2007b]; cardiovascular system [Rodriguez 2008b]; coronary artery [Rodriguez 2008b]; endothelium [Rodriguez 2008b]; fibroblast [Rodriguez 2008b, Contente 2009]; vascular smooth muscle cell [Rodriguez 2008b, Payne 2007]; BALB/3T3-T cell [Tzen 2007]; endothelial cell [Lelievre 2008]; MEF cell [Lucero 2008]; amnion (LOX is highly expressed in early gestational amnion tissue (12-14 weeks)) [Payne 2007]; NIH-3T3 cell [Contente 2009]; skin [Mizobe 2008]; embryo [Choudhary 2009]; smooth muscle (neural crest- and mesoderm-derived smooth muscle) [Choudhary 2009]; bone matrix (mineral-associated fraction) [Atsawasuwan 2008]; osteoblast cell line [Atsawasuwan 2008]; liver [Liu 2016]; blastocyst (subluminal stroma surrounding the implanting blastocyst on day 5 of pregnancy) [Li 2017]; decidual cell (from days 6 to 8 of pregnancy, the signals for Lox mRNA and protein are strongly detected in the decidual cells) [Li 2017]; uterus [Li 2017]
Post-translational modification in Mus musculus: proteolytic modification (N-terminal processing by BMP-1 of lysyl oxidase and LOX-like proteins LOXL, LOXL2, LOXL3, and LOXL4 in the extracellular matrix results in active proteins) [Molnar 2003]; proteolytic modification (the enzyme is secereted as inactive enzyme of about 50 kDa and processed into a mature about 30 kDa enzyme and a 18 kDa propeptide) [Contente 2009]
Variants in Mus musculus: construction of a deletion mutant by targeted mutagenesis, the mutant mice lacking the enzyme activity dies soon after parturition exhibiting cardivascular instability with ruptured arterial aneurysms and diaphragmatic rupture due to fragmented elastic fiber architecture in the aorta, overview, the homozygous mutants show about 60% reduced activity in lung and aorta compared to the wild-type mice [Hornstra 2003]; mutations of the Lox or LoxL1 genes result in a poorly formed vessel wall that is prone to breakdown and aneurysm [Choudhary 2009]; K314A (site-directed mutagenesis) [Atsawasuwan 2008]; Y349F (site-directed mutagenesis) [Atsawasuwan 2008]
Subunits in Mus musculus: x * 52000, extracellular LOXL, SDS-PAGE [Hayashi 2004]; LOX and LOXL are immunologically distinct, specific antibodies do not cross-react [Hayashi 2004]; x * 35000, SDS-PAGE [BRENDA reference 724520]
Molecular weight in Mus musculus: 52000 Da (x * 52000, extracellular LOXL, SDS-PAGE) [Hayashi 2004]; 30000 Da (mature enzyme, SDS-PAGE) [Guo 2007]; 50000 Da (proenzyme, SDS-PAGE) [Guo 2007]; 18000 Da (LOX propeptide, SDS-PAGE) [Min 2007]; 32000 Da (mature enzyme, SDS-PAGE) [Min 2007]; 50000 Da (inactive proenzyme, SDS-PAGE) [Min 2007]; 32000 Da (mature LOX, SDS-PAGE) [Wu 2007b]; 50000 Da (precursor Pro-LOX, SDS-PAGE) [Wu 2007b]; 32000 Da (mature and catalytically active enzyme, SDS-PAGE) [Rodriguez 2008c]; 32000 Da (ProLOX is subsequently cleaved into its catalytically mature 32000Da protein (LOX) and an 18000 Da LOX-propeptide) [Payne 2007]; 50000 Da (N-glycosylated and secreted from the cell as a catalytically inactive 50000 Da proenzyme protein (proLOX)) [Payne 2007]; 35000 Da (x * 35000, SDS-PAGE) [BRENDA reference 724520]
pH optimum in Mus musculus: 8.2 (assay at) [Atsawasuwan 2008]
Temperature optimum in Mus musculus: 37 °C (assay at) [Atsawasuwan 2008]
Cloning in Mus musculus: LOX propeptide is expressed in mouse mammary tumor virus Her-2/neu-driven breast cancer cell line [Min 2007]; expressed in NCI-H1299, NIH-3T3 and PANC-1 cells [Wu 2007b]; expressed in MEF cells [Lelievre 2008]; expression of mature enzyme, proenzyme, and of isolated propeptide in Escherichia coli strain BL21-A1 [Contente 2009]; real-time quantitative PCR enzyme expression analysis in wild-type and mutant mice [Choudhary 2009]; expression of proenzyme, mature enzyme, isolated propeptide, and mutant enzymes in HEK-293 cells as HA-tagged proteins [Atsawasuwan 2008]; expressed in Escherichia coli [BRENDA reference 724520]
Purification in Mus musculus: immobilized metal chelate column chromatography [BRENDA reference 724520]
Application in Mus musculus: medicine (lysyl oxidase like-1 protein knockout mice develop pelvic organ prolapse) [Lee 2008]; medicine (Loxl1 knockout mice have lower urinary tract dysfunction, most likely due to urethral dysfunction) [Liu 2007]; medicine (LOX could play a key role in vascular homeostasis and, hence, it emerges as a new player in cardiovascular diseases) [Rodriguez 2008b]; medicine (LOXL1 deficiency leads to pelvic organ prolapse) [Alperin 2008]; medicine (LOX is a potent metastasis-promoting gene in breast carcinomas that facilitates metastatic tumor progression by inducing cell motility and migration and has the potential for novel anti-metastatic cancer therapeutics) [Payne 2007]
Names used in Mus musculus: LOX [Molnar 2003, Hornstra 2003, Hayashi 2004, Min 2007, Wu 2007b, Rodriguez 2008b, Rodriguez 2008c, Lelievre 2008, Payne 2007, Contente 2009, Mizobe 2008, Choudhary 2009, Atsawasuwan 2008, BRENDA reference 724520, Liu 2016, Li 2017]; LOXL [Molnar 2003, Hayashi 2004]; lysyl oxidase [Molnar 2003, Hornstra 2003, Hayashi 2004, Guo 2007, Min 2007, Wu 2007b, Rodriguez 2008b, Tzen 2007, Rodriguez 2008c, Lelievre 2008, Lucero 2008, Payne 2007, Contente 2009, Mizobe 2008, Choudhary 2009, Atsawasuwan 2008, BRENDA reference 724520, Liu 2016]; lysyl oxidase-like protein [Molnar 2003, Hayashi 2004]; enzymes belong to the lysyl oxidase family of copper amine oxidases [Hayashi 2004]; LOXL1 protein [Lee 2008]; lysyl oxidase like-1 protein [Lee 2008]; LOXL1 [Liu 2007, Alperin 2008, Yu 2008]; lysyl oxidase like-1 [Liu 2007]; lysyl oxidase-like1 protein [Alperin 2008]; lysyl oxidase-like 1 [Yu 2008]; LOX (LOXactivity is essential to generate optimal chemotactic sensitivity of cells to chemoattractants by oxidizing specific cell surface proteins, such as platelet-derived growth factor-beta) [Lucero 2008]; elastin synthetase [Mizobe 2008]; LOX-like 3 [Ma 2017]; Loxl3 [Ma 2017]; lysyl oxidase 3 [Ma 2017]

Protein in Rattus norvegicus: studied in [Smith-Mungo 1998, Lau 2006, Zhao 2006, Rodriguez 2008a, Hurtado 2008, Buchinger 2008, Alcudia 2008, Gao 2007, Lucero 2008, Kothapalli 2009]; lysyl oxidase LO and several lysyloxidase-like proteins LOXL [Kagan 2003]; male Wistar rats [Onoda 2009]; LOU and Brown-Norway rats, male inbred BN/Rij rats, two inbred strains with different susceptibilities to arterial fragility, genes and isozymes LOXL1 and LOX [Behmoaras 2008]; Lox (P16636) (isozymes LOX1, LOXL2, LOXL3, and LOXL4) [Saad 2010]
Reaction and mechanism in Rattus norvegicus: [protein]-L-lysine + O2 + H2O = [protein]-(S)-2-amino-6-oxohexanoate + NH3 + H2O2 (ping-pong mechanism of 2 half-reactions completing the catalytic cycle, overview) [Kagan 2003]
Natural substrates and products in Rattus norvegicus: enzyme modifies cellular activity and can function as a messenger shuttling information between the intra- and extracellular compartments [Kagan 2003]; peptidyl-L-lysyl-peptide + O2 + H2O -> peptidyl-allysyl-peptide + NH3 + H2O2 (enzyme plays a critical role in the formation and repair of extracellular matrix, formation of cross-links in fibrillar collagen and elastin, only in fibrillar aggregates) [Kagan 2003]; lysyl oxidase is a copper-dependent amine oxidase that catalyzes the crosslinking of collagens and elastin, and is thus critical for the stability of the extracellular matrix [Onoda 2009]
Substrates and products in Rattus norvegicus: histone H1 + O2 + H2O -> ? (L-lysine residues in histone H1) [Kagan 2003]; enzyme contains a cytokine receptor domain, substrate specificity, preference for the L-lysine residues in the sequence N-acetyl-(Gly)4-Glu-Lys-(Gly)5-amide, enzyme is tightly associated to the substrates in connective tissue [Kagan 2003]; n-alkylamine + O2 + H2O -> aldehyde + NH3 + H2O2 (synthetic substrates) [Kagan 2003]; peptidyl-L-lysyl-peptide + O2 + H2O -> peptidyl-allysyl-peptide + NH3 + H2O2 (in a variatey of basic globular proteins; product: i.e. peptidyl-L-alpha-aminoadipic-delta-semialdehyde) [Kagan 2003]; peptidyl-L-lysyl-peptide + O2 + H2O -> peptidyl-allysyl-peptide + NH3 + H2O2 [Rodriguez 2008a, Alcudia 2008]; lysine:tyrosine (4:1) heteropolymer + O2 + H2O -> ? + NH3 + H2O2 [Lucero 2008]; apparent lysyl oxidase isozymes contain a highly conserved LOX active site sequence in the nuclei of PC-12 cells [Saad 2010]
Cofactors in Rattus norvegicus: lysyl-tyrosyl quinone (essential LTQ cofactor, a unique carbonyl cofactor forming an intramolecular covalent bond, Lys314 and Tyr349 are progenitors of the cofactor, autcatalytic hydroxylation and oxidation of Tyr349, structure overview) [Kagan 2003]; lysyl-tyrosyl-quinone [Alcudia 2008]
Metals and ions in Rattus norvegicus: Cu2+ (enzyme has a copper-binding domain, copper-cofactor is required, tightly bound at the active site, may play a conformational role in the initial half-reaction) [Kagan 2003]; Cu2+ (required for activity) [Alcudia 2008]; Cu2+ (dependent) [Gao 2007]; Cu2+ (copper-containing enzyme) [Onoda 2009]; Cu2+ (dependent on) [Kothapalli 2009]
Activators (+) in Rattus norvegicus: transforming growth factor-beta1 (fibrogenic cytokine, strongly promotes enzyme expression in fibroblasts of neonatal rat lung, human embryos and rat vascular smooth muscle cells) [Smith-Mungo 1998]; suramin has no influence on LOX expression [Buchinger 2008]; nuclear factor I-A (enhances lysyl oxidase promoter activities) [Gao 2007]; nuclear factor I-B (enhances lysyl oxidase promoter activities) [Gao 2007]
Inhibitors (-) in Rattus norvegicus: beta-aminopropionitrile (irreversible inhibitor) [Smith-Mungo 1998]; TNFalpha (TNFalpha decreases LOX mRNA levels in endothelial cells in a dose- and time-dependent manner (2fold at 1 ng/ml and maximum at 2.5 ng/ml) and endothelial LOX enzymatic activity) [Rodriguez 2008a]; TNF-alpha-stimulated matrix metalloproteinase-9 expression and Erk1/2 activation are both significantly inhibited by LOX-PP [Hurtado 2008]; beta-aminopropionitrile [Alcudia 2008]; homocysteine (down-regulates LOX mRNA and transcriptional activity) [Alcudia 2008]; homocysteine thiolactone [Alcudia 2008]; low-density lipoprotein [Alcudia 2008]; hypercholesterolemia down-regulates LOX expression and activity [Alcudia 2008]; tumor necrosis factor-alpha (inhibits LOX mRNA transcription and LOX activity) [Alcudia 2008]; beta-aminopropionitrile (0.1 mM, irreversible inhibition) [Lucero 2008]; beta-aminopropionitrile (reduces LOX activity and significantly increases MCP-1 secretion in vascular smooth uscle cells) [Onoda 2009]; beta-aminopropionitrile (a highly specific lysyl oxidase inhibitor that reportedly blocks LOX inhibition of Ras-induced oocyte maturation) [Saad 2010]
KM in Rattus norvegicus: kinetic mechanism [Kagan 2003]
Function in Rattus norvegicus: physiological function (lysyl oxidase is a copper-dependent amine oxidase that catalyzes the crosslinking of collagens and elastin, and is thus critical for the stability of the extracellular matrix. LOX mediates suppression of MCP-1, one of the highly upregulated chemokines, and subsequent inflammatory responses, overview) [Onoda 2009]; metabolism (the enzyme is linked to crosslinking of elastin and collagen, it enhances tropoelastin crosslinking into matrix structures and elastin synthesis and matrix yield, overview) [Kothapalli 2009]; physiological function (role for lysyl oxidase-like, LOXL1, in adult elastin synthesis and a role for its isoform, lysyl oxidase, LOX, in the synthesis of both collagens and elastin during development. Specific roles for LOX and LOXL1 in the synthesis and remodeling of elastic and collagen fibers, overview) [Behmoaras 2008]; physiological function (LOX is the principal enzyme involved in crosslinking of collagen. Nuclear lysyl oxidase probably regulates nuclear growth, and thereby modulates cell proliferation, overview) [Saad 2010]
Localisation in Rattus norvegicus: extracellular (inactive proenzyme proLO is secreted into the medium of cell culture) [Kagan 2003]; Golgi apparatus (passage of unprocessed proenzyme) [Kagan 2003]; cytosol [Alcudia 2008]; extracellular [Behmoaras 2008, Saad 2010]; nucleus (quantitative expression analysis of LOX isozymes, overview) [Saad 2010]

References:
[Smith-Mungo 1998] Smith-Mungo, L.I.; Kagan, H.M. Lysyl oxidase: properties, regulation and multiple functions in biology (1998), Matrix Biol., 16, 387-398.
[Molnar 2003] Molnar, J.; Fong, K.S.K.; He, Q.P.; Hayashi, K.; Kim, Y.; Fong, S.F.T.; Fogelgren, B.; Molnarne Szauter, K.; Mink, M.; Csiszar, K. Structural and functional diversity of lysyl oxidase and the LOX-like proteins (2003), Biochim. Biophys. Acta, 1647, 220-224.
[Hornstra 2003] Hornstra, I.K.; Birge, S.; Starcher, B.; Bailey, A.J.; Mecham, R.P.; Shapiro, S.D. Lysyl oxidase is required for vascular and diaphragmatic development in mice (2003), J. Biol. Chem., 278, 14387-14393.
[Kagan 2003] Kagan, H.M.; Li, W. Lysyl oxidase: properties, specificity, and biological roles inside and outside of the cell (2003), J. Cell. Biochem., 88, 660-672.
[Hayashi 2004] Hayashi, K.; Fong, K.S.K.; Mercier, F.; Boyd, C.D.; Csiszar, K.; Hayashi, M. Comparative immunocytochemical localization of lysyl oxidase (LOX) and the lysyl oxidase-like (LOXL) proteins: changes in the expression of LOXL during development and growth of mouse tissues (2004), J. Mol. Histol., 35, 845-855.
[Maeki 2005] Maeki, J.M.; Sormunen, R.; Lippo, S.; Kaarteenaho-Wiik, R.; Soininen, R.; Myllyharju, J. Lysyl oxidase is essential for normal development and function of the respiratory system and for the integrity of elastic and collagen fibers in various tissues (2005), Am. J. Pathol., 167, 927-936.
[Lau 2006] Lau, Y.K.; Gobin, A.M.; West, J.L. Overexpression of lysyl oxidase to increase matrix crosslinking and improve tissue strength in dermal wound healing (2006), Ann. Biomed. Eng., 34, 1239-1246.
[Zhao 2006] Zhao, Y.; Gao, S.; Chou, I.N.; Toselli, P.; Stone, P.; Li, W. Inhibition of the expression of lysyl oxidase and its substrates in cadmium-resistant rat fetal lung fibroblasts (2006), Toxicol. Sci., 90, 478-489.
[Guo 2007] Guo, Y.; Pischon, N.; Palamakumbura, A.H.; Trackman, P.C. Intracellular distribution of the lysyl oxidase propeptide in osteoblastic cells (2007), Am. J. Physiol., 292, C2095-C2102.
[Lee 2008] Lee, U.J.; Gustilo-Ashby, A.M.; Daneshgari, F.; Kuang, M.; Vurbic, D.; Lin, D.L.; Flask, C.A.; Li, T.; Damaser, M.S. Lower urogenital tract anatomical and functional phenotype in lysyl oxidase like-1 knockout mice resembles female pelvic floor dysfunction in humans (2008), Am. J. Physiol. Renal Physiol., 295, F545-F555.
[Rodriguez 2008a] Rodriguez, C.; Alcudia, J.F.; Martinez-Gonzalez, J.; Raposo, B.; Navarro, M.A.; Badimon, L. Lysyl oxidase (LOX) down-regulation by TNFalpha: a new mechanism underlying TNFalpha-induced endothelial dysfunction (2008), Atherosclerosis, 196, 558-564.
[Hurtado 2008] Hurtado, P.A.; Vora, S.; Sume, S.S.; Yang, D.; St Hilaire, C.; Guo, Y.; Palamakumbura, A.H.; Schreiber, B.M.; Ravid, K.; Trackman, P.C. Lysyl oxidase propeptide inhibits smooth muscle cell signaling and proliferation (2008), Biochem. Biophys. Res. Commun., 366, 156-161.
[Liu 2007] Liu, G.; Daneshgari, F.; Li, M.; Lin, D.; Lee, U.; Li, T.; Damaser, M.S. Bladder and urethral function in pelvic organ prolapsed lysyl oxidase like-1 knockout mice (2007), BJU Int., 100, 414-418.
[Buchinger 2008] Buchinger, B.; Spitzer, S.; Karlic, H.; Klaushofer, K.; Varga, F. Lysyl oxidase (LOX) mRNA expression and genes of the differentiated osteoblastic phenotype are upregulated in human osteosarcoma cells by suramin (2008), Cancer Lett., 265, 45-54.
[Min 2007] Min, C.; Kirsch, K.H.; Zhao, Y.; Jeay, S.; Palamakumbura, A.H.; Trackman, P.C.; Sonenshein, G.E. The tumor suppressor activity of the lysyl oxidase propeptide reverses the invasive phenotype of Her-2/neu-driven breast cancer (2007), Cancer Res., 67, 1105-1112.
[Wu 2007b] Wu, M.; Min, C.; Wang, X.; Yu, Z.; Kirsch, K.H.; Trackman, P.C.; Sonenshein, G.E. Repression of BCL2 by the tumor suppressor activity of the lysyl oxidase propeptide inhibits transformed phenotype of lung and pancreatic cancer cells (2007), Cancer Res., 67, 6278-6285.
[Rodriguez 2008b] Rodriguez, C.; Martinez-Gonzalez, J.; Raposo, B.; Alcudia, J.F.; Guadall, A.; Badimon, L. Regulation of lysyl oxidase in vascular cells: lysyl oxidase as a new player in cardiovascular diseases (2008), Cardiovasc. Res., 79, 7-13.
[Tzen 2007] Tzen, C.Y.; Huang, Y.W.; Wang, M.N. Cloning of genes expressed in cell quiescence: a new function of the ras-recision/lysyl oxidase gene (2007), Chin. J. Physiol., 50, 57-62.
[Rodriguez 2008c] Rodriguez, C.; Rodriguez-Sinovas, A.; Martinez-Gonzalez, J. Lysyl oxidase as a potential therapeutic target (2008), Drug News Perspect., 21, 218-224.
[Lelievre 2008] Lelievre, E.; Hinek, A.; Lupu, F.; Buquet, C.; Soncin, F.; Mattot, V. VE-statin/egfl7 regulates vascular elastogenesis by interacting with lysyl oxidases (2008), EMBO J., 27, 1658-1670.
[Alcudia 2008] Alcudia, J.F.; Martinez-Gonzalez, J.; Guadall, A.; Gonzalez-Diez, M.; Badimon, L.; Rodriguez, C. Lysyl oxidase and endothelial dysfunction: mechanisms of lysyl oxidase down-regulation by pro-inflammatory cytokines (2008), Front. Biosci., 13, 2721-2727.
[Alperin 2008] Alperin, M.; Debes, K.; Abramowitch, S.; Meyn, L.; Moalli, P.A. LOXL1 deficiency negatively impacts the biomechanical properties of the mouse vagina and supportive tissues (2008), Int. Urogynecol. J. Pelvic. Floor Dysfunct., 19, 977-986.
[Yu 2008] Yu, H.G.; Liu, X.; Kiss, S.; Connolly, E.; Gragoudas, E.S.; Michaud, N.A.; Bulgakov, O.V.; Adamian, M.; DeAngelis, M.M.; Miller, J.W.; Li, T.; Kim, I.K. Increased choroidal neovascularization following laser induction in mice lacking lysyl oxidase-like 1 (2008), Invest. Ophthalmol. Vis. Sci., 49, 2599-2605.
[Gao 2007] Gao, S.; Zhao, Y.; Kong, L.; Toselli, P.; Chou, I.N.; Stone, P.; Li, W. Cloning and characterization of the rat lysyl oxidase gene promoter: identification of core promoter elements and functional nuclear factor I-binding sites (2007), J. Biol. Chem., 282, 25322-25337.
[Lucero 2008] Lucero, H.A.; Ravid, K.; Grimsby, J.L.; Rich, C.B.; Dicamillo, S.J.; Maeki, J.M.; Myllyharju, J.; Kagan, H.M. Lysyl oxidase oxidizes cell membrane proteins and enhances the chemotactic response of vascular smooth muscle cells (2008), J. Biol. Chem., 283, 24103-24117.
[Payne 2007] Payne, S.L.; Hendrix, M.J.; Kirschmann, D.A. Paradoxical roles for lysyl oxidases in cancer - a prospect (2007), J. Cell. Biochem., 101, 1338-1354.
[Onoda 2009] Onoda, M.; Yoshimura, K.; Aoki, H.; Ikeda, Y.; Morikage, N.; Furutani, A.; Matsuzaki, M.; Hamano, K. Lysyl oxidase resolves inflammation by reducing monocyte chemoattractant protein-1 in abdominal aortic aneurysm (2009), Atherosclerosis, 208, 366-369.
[Contente 2009] Contente, S.; Yeh, T.J.; Friedman, R.M. Tumor suppressive effect of lysyl oxidase proenzyme (2009), Biochim. Biophys. Acta, 1793, 1272-1278.
[Mizobe 2008] Mizobe, Y.; Oikawa, D.; Tsuyama, S.; Akimoto, Y.; Hamasu, K.; Onitsuka, E.; Sato, M.; Takahata, Y.; Morimatsu, F.; Furuse, M. mRNA expression of lysyl oxidase and matrix metalloproteinase-12 in mouse skin (2008), Biosci. Biotechnol. Biochem., 72, 3067-3070.
[Choudhary 2009] Choudhary, B.; Zhou, J.; Li, P.; Thomas, S.; Kaartinen, V.; Sucov, H.M. Absence of TGFbeta signaling in embryonic vascular smooth muscle leads to reduced lysyl oxidase expression, impaired elastogenesis, and aneurysm (2009), Genesis, 47, 115-121.
[Atsawasuwan 2008] Atsawasuwan, P.; Mochida, Y.; Katafuchi, M.; Kaku, M.; Fong, K.S.; Csiszar, K.; Yamauchi, M. Lysyl oxidase binds transforming growth factor-beta and regulates its signaling via amine oxidase activity (2008), J. Biol. Chem., 283, 34229-34240.
[Kothapalli 2009] Kothapalli, C.R.; Ramamurthi, A. Lysyl oxidase enhances elastin synthesis and matrix formation by vascular smooth muscle cells (2009), J. Tissue Eng. Regen. Med., 3, 655-661.
[Behmoaras 2008] Behmoaras, J.; Slove, S.; Seve, S.; Vranckx, R.; Sommer, P.; Jacob, M.P. Differential expression of lysyl oxidases LOXL1 and LOX during growth and aging suggests specific roles in elastin and collagen fiber remodeling in rat aorta (2008), Rejuvenation Res., 11, 883-889.
[Saad 2010] Saad, F.A.; Torres, M.; Wang, H.; Graham, L. Intracellular lysyl oxidase: effect of a specific inhibitor on nuclear mass in proliferating cells (2010), Biochem. Biophys. Res. Commun., 396, 944-949.
[BRENDA reference 724520] BRENDA reference 724520 
[Hutchinson 2017] Hutchinson, J.H.; Rowbottom, M.W.; Lonergan, D.; Darlington, J.; Prodanovich, P.; King, C.D.; Evans, J.F.; Bain, G. Small molecule lysyl oxidase-like 2 (LOXL2) inhibitors the identification of an inhibitor selective for LOXL2 over LOX (2017), ACS Med. Chem. Lett., 8, 423-427 .
[Liu 2016] Liu, S.B.; Ikenaga, N.; Peng, Z.W.; Sverdlov, D.Y.; Greenstein, A.; Smith, V.; Schuppan, D.; Popov, Y. Lysyl oxidase activity contributes to collagen stabilization during liver fibrosis progression and limits spontaneous fibrosis reversal in mice (2016), FASEB J., 30, 1599-1609 .
[Ma 2017] Ma, L.; Huang, C.; Wang, X.J.; Xin, D.E.; Wang, L.S.; Zou, Q.C.; Zhang, Y.S.; Tan, M.D.; Wang, Y.M.; Zhao, T.C.; Chatterjee, D.; Altura, R.A.; Wang, C.; Xu, Y.S.; Yang, J.H.; Fan, Y.S.; Han, B.H.; Si, J.; Zhang, X.; Cheng, J.; Chang, Z.; Chin, Y.E. Lysyl oxidase 3 is a dual-specificity enzyme involved in stat3 deacetylation and deacetylimination modulation (2017), Mol. Cell, 65, 296-309 .
[Li 2017] Li, S.Y.; Yan, J.Q.; Song, Z.; Liu, Y.F.; Song, M.J.; Qin, J.W.; Yang, Z.M.; Liang, X.H. Molecular characterization of lysyl oxidase-mediated extracellular matrix remodeling during mouse decidualization (2017), FEBS Lett., 591, 1394-1407 .